eprinomectin
Mus musculus, Comparative Toxicogenomics Database, MeSH C101434

Eprinomectin results in decreased activity of protein:
- Abcb1a (PMID 17134887)
- Ano1 (PMID 32201246)

Effects on cell and tissue processes:
- eprinomectin inhibits the reaction [ANO1 protein results in increased chloride transmembrane transport], in Lung, Cell Line, Tumor (PMID 32201246)
- eprinomectin results in increased positive regulation of apoptotic process, in Lung, Cell Line, Tumor (PMID 32201246)
